Causal activity model. Organism: Homo sapiens.

1. G protein-coupled receptor activity, enabled by MRGPRD [GO_REF:0000024]
   input: GNAQ [GO_REF:0000024]
   occurs in: plasma membrane (part of dorsal root ganglion) [PMID 15037633]
   part of: phospholipase C-activating G protein-coupled receptor signaling pathway (part of sensory perception of itch) [GO_REF:0000024]
   small-molecule activator (+): allantoin
   directly positively regulates (+) step 2 (GNAQ G protein activity) [PMID 37591889]
2. G protein activity, enabled by GNAQ [PMID 37991948]
   occurs in: plasma membrane [PMID 19001095]
   part of: phospholipase C-activating G protein-coupled receptor signaling pathway (part of sensory perception of itch) [PMID 37991948]
   directly positively regulates (+) step 3 (PLCB3 phosphatidylinositol-4,5-bisphosphate phospholipase C activity) [PMID 37991948]
3. phosphatidylinositol-4,5-bisphosphate phospholipase C activity, enabled by PLCB3 [PMID 9188725]
   occurs in: cytoplasm [PMID 29122926]
   output: 1D-myo-inositol 1,4,5-trisphosphate(6-) [PMID 9188725]; 1,2-diacyl-sn-glycerol [PMID 9188725]
   part of: phospholipase C-activating G protein-coupled receptor signaling pathway [PMID 20966218]

Gene products: GNAQ, MRGPRD, PLCB3

Model: MRGPRD-mediated signaling via G-alpha-q (phospholipase c-activating, IP3, DAG) following activation by allantoin (Human).